Target: CHN2
Organism: Homo sapiens
Identifier: P52757
Protein name: Beta-chimaerin

Regulation collected from pathway and interaction resources:
1. ERBB3 (Receptor tyrosine-protein kinase erbB-3) acts on CHN2 [DOMINO, PhosphoPoint, SPIKE; PMID 16273093]
2. FYN (Tyrosine-protein kinase Fyn) inhibits CHN2 [PhosphoSite, SIGNOR, iPTMnet; PMID 17560670]
3. LCK (Tyrosine-protein kinase Lck) inhibits CHN2 [PhosphoSite, SIGNOR, iPTMnet; PMID 19201754]
4. PRKCD (Protein kinase C delta type) inhibits CHN2 [PhosphoSite, SIGNOR, iPTMnet; PMID 20335173]
5. SRC (Proto-oncogene tyrosine-protein kinase Src) inhibits CHN2 [PhosphoSite, SIGNOR, iPTMnet; PMID 17560670]
6. TGFBR1 (TGF-beta receptor type-1) acts on CHN2 [HPRD, PhosphoPoint; PMID 15761153]
7. Signalling regulators without a cited paper, each acts on CHN2: AKT1 [PhosphoPoint]
8. FOXP3 (Forkhead box protein P3) regulates transcription of CHN2 [HTRIdb; PMID 20554955]
9. Small molecules without a cited paper, each acts on CHN2: 3385 [CancerDrugsDB]
10. Phosphorylation at Tyr21 by SRC [PhosphoSite, SIGNOR; PMID 17560670]; FYN [PhosphoSite, SIGNOR; PMID 17560670]
11. Phosphorylation at Tyr153 by LCK [PhosphoSite, SIGNOR; PMID 19201754]
12. Phosphorylation at Ser171 by PRKCD [PhosphoSite, SIGNOR; PMID 20335173]
13. Binding partners, no direction known: BAG6 [HPRD, SPIKE; PMID 16169070, 16713569]

Intercellular roles and location: intracellular